GPC5 protein (gene GPC5, UniProt A7MB84, BMDBP01577)

Organism: Bos taurus
Type: enzyme
General function: Involved in heparan sulfate proteoglycan binding
Specific function: Cell surface proteoglycan that bears heparan sulfate.

Associated metabolites
Heparan sulfate